MNXR197200: reaction in the MetaNetX namespace

Reaction: UDP + galactosyl-(1->6)-glucosyl-(1->3)-(heptosyl)3-Kdo2-lipid A-bisphosphate (E. coli) + H(+) = UDP-alpha-D-galactose + glucosyl-(heptosyl)3-Kdo2-lipid A-bisphosphate (E. coli)
Mass and charge balanced.
Compounds:
- UDP (MNXM1102128; chebi:58223), C9H11N2O12P2, charge -3, SMILES O=C1C=CN([C@@H]2O[C@H](COP(=O)([O-])OP(=O)([O-])[O-])[C@@H](O)[C@H]2O)C(=O)N1
- galactosyl-(1->6)-glucosyl-(1->3)-(heptosyl)3-Kdo2-lipid A-bisphosphate (E. coli) (MNXM1372554; metacycM:CPD0-936), C143H250N2O73P4, charge -10, SMILES CCCCCCCCCCCCCC(=O)O[C@H](CCCCCCCCCCC)CC(=O)O[C@@H]1[C@@H](NC(=O)C[C@@H](CCCCCCCCCCC)OC(=O)CCCCCCCCCCC)[C@H](OC[C@H]2O[C@H](OP(=O)([O-])[O-])[C@H](NC(=O)C[C@H](O)CCCCCCCCCCC)[C@@H](OC(=O)C[C@H](O)CCCCCCCCCCC)[C@@H]2O)O[C@H](CO[C@]2(C(=O)[O-])C[C@@H](O[C@]3(C(=O)[O-])C[C@@H](O)[C@@H](O)[C@@H]([C@H](O)CO)O3)[C@@H](O[C@H]3O[C@H]([C@@H](O)CO)[C@@H](OP(=O)([O-])[O-])[C@H](O[C@H]4O[C@H]([C@H](O)CO[C@H]5O[C@H]([C@@H](O)CO)[C@@H](O)[C@H](O)[C@@H]5O)[C@@H](OP(=O)([O-])[O-])[C@H](O[C@H]5O[C@H](CO[C@H]6O[C@H](CO)[C@H](O)[C@H](O)[C@H]6O)[C@@H](O)[C@H](O)[C@H]5O)[C@@H]4O)[C@@H]3O)[C@@H]([C@H](O)CO)O2)[C@H]1OP(=O)([O-])[O-]
- H(+) (MNXM1; mnx:PROTON), H, charge 1, SMILES [H+]
- UDP-alpha-D-galactose (MNXM1104754; chebi:66914), C15H22N2O17P2, charge -2, SMILES O=C1C=CN([C@@H]2O[C@H](COP(=O)([O-])OP(=O)([O-])O[C@H]3O[C@H](CO)[C@H](O)[C@H](O)[C@H]3O)[C@@H](O)[C@H]2O)C(=O)N1
- glucosyl-(heptosyl)3-Kdo2-lipid A-bisphosphate (E. coli) (MNXM1372558; metacycM:CPD0-935), C137H240N2O68P4, charge -10, SMILES CCCCCCCCCCCCCC(=O)O[C@H](CCCCCCCCCCC)CC(=O)O[C@@H]1[C@@H](NC(=O)C[C@@H](CCCCCCCCCCC)OC(=O)CCCCCCCCCCC)[C@H](OC[C@H]2O[C@H](OP(=O)([O-])[O-])[C@H](NC(=O)C[C@H](O)CCCCCCCCCCC)[C@@H](OC(=O)C[C@H](O)CCCCCCCCCCC)[C@@H]2O)O[C@H](CO[C@]2(C(=O)[O-])C[C@@H](O[C@]3(C(=O)[O-])C[C@@H](O)[C@@H](O)[C@@H]([C@H](O)CO)O3)[C@@H](O[C@H]3O[C@H]([C@@H](O)CO)[C@@H](OP(=O)([O-])[O-])[C@H](O[C@H]4O[C@H]([C@H](O)CO[C@H]5O[C@H]([C@@H](O)CO)[C@@H](O)[C@H](O)[C@@H]5O)[C@@H](OP(=O)([O-])[O-])[C@H](O[C@H]5O[C@H](CO)[C@@H](O)[C@H](O)[C@H]5O)[C@@H]4O)[C@@H]3O)[C@@H]([C@H](O)CO)O2)[C@H]1OP(=O)([O-])[O-]
EC numbers: 2.4.1

The same reaction in each source database:
- MetaCyc RXN0-5124: UDP-alpha-D-galactose + glucosyl-(heptosyl)3-Kdo2-lipid A-bisphosphate (E. coli) => galactosyl-(1->6)-glucosyl-(1->3)-(heptosyl)3-Kdo2-lipid A-bisphosphate (E. coli) + UDP + H+
